Zn2+
Type: inorganic

Targets:
1. 5-HT3A [Htr3a] (allosteric modulator, biphasic; mouse; Positive (1-10μM): increased potency of 5-HT, decreased desensitization rate, reduced effect in the presence of Mg2+ or Ca2+.  Negative (30-300μM).; PMID 7620711, 10771284)
2. ASIC1 [ASIC1] (channel blocker, non-selective; pIC50 8.2; human; ASIC1a; PMID 15470133)
3. ASIC3 [ASIC3] (channel blocker, non-selective; pIC50 4.2; human; PMID 20580786)
4. β2-adrenoceptor [ADRB2] (allosteric modulator, negative; pKi 3.3; human; PMID 12409304, 11752207)
5. β2-adrenoceptor [ADRB2] (allosteric modulator, positive; pKi 5.3; human; PMID 12409304, 11752207)
6. ClC-1 [CLCN1] (channel blocker, non-selective; human)
7. ClC-2 [CLCN2] (channel blocker, non-selective; human)
8. ClC-4 [CLCN4] (channel blocker, non-selective; pIC50 4.3; human; PMID 18658230)
9. GABAA receptor α1 subunit [GABRA1] (allosteric modulator, inhibition, non-selective; human)
10. GABAA receptor α2 subunit [GABRA2] (allosteric modulator, inhibition; human)
11. GABAA receptor α3 subunit [GABRA3] (allosteric modulator, inhibition, non-selective; human)
12. GABAA receptor α4 subunit [GABRA4] (allosteric modulator, inhibition, non-selective; human)
13. GABAA receptor α5 subunit [GABRA5] (allosteric modulator, inhibition, non-selective; human)
14. GABAA receptor α6 subunit [GABRA6] (allosteric modulator, inhibition, non-selective; human)
15. Glycine Receptor (All subtypes) (allosteric modulator, inhibition; human; PMID 16144831, 7776247, 9798943)
16. Glycine Receptor (All subtypes) (allosteric modulator, potentiation; human; PMID 16144831, 7808436, 7776247, 9798943)
17. Glycine Receptor (All subtypes) (subunit-specific, inhibition; α1, α2 >> α1β, α2β; PMID 15905212)
18. Glycine Receptor (All subtypes) (subunit-specific, potentiation; α1, α1β > α2, α2β; PMID 16144831)
19. glycine receptor α1 subunit [GLRA1] (allosteric modulator, inhibition, non-selective; pIC50 4.8; human; endogenous)
20. glycine receptor α1 subunit [GLRA1] (allosteric modulator, potentiation, non-selective; pEC50 7.4; human; endogenous; not affected by β subunit co-expression)
21. glycine receptor α2 subunit [GLRA2] (allosteric modulator, inhibition, non-selective; pIC50 3.4; human; endogenous)
22. glycine receptor α2 subunit [GLRA2] (allosteric modulator, potentiation, non-selective; pEC50 6.3; human; endogenous; not affected by β subunit co-expression)
23. glycine receptor α3 subunit [GLRA3] (allosteric modulator, inhibition, non-selective; pIC50 3.8; human; endogenous)
24. glycine receptor β subunit [GLRB] (allosteric modulator, inhibition, non-selective; pIC50 4.9; human; endogenous; when co-expressed with the α1 subunit)
25. glycine receptor β subunit [GLRB] (allosteric modulator, inhibition, non-selective; pIC50 3.7; human; endogenous; when co-expressed with the α2 subunit)
26. Hv1 [HVCN1] (channel blocker, non-selective; pIC50 5.7-6.3; human)
27. GPR39 [GPR39] (agonist; human; PMID 16959833)
28. GPR83 [Gpr83] (agonist, full agonist; pEC50 5.0; mouse; PMID 23335960)
29. Kir2.3 [KCNJ4] (channel blocker, antagonist; human; PMID 7576658)
30. Kv12.1 [Kcnh8] (gating inhibitor, non-selective; mouse; PMID 19580749)
31. Maxi Cl- (channel blocker, non-selective; pIC50 4.3; human; PMID 18658230)
32. TRPA1 [Trpa1] (activator, activation, selective; pEC50 2.3; mouse; Zinc has similar activity at the human TRPA1; PMID 19202543, 19416844)
33. TRPM1 [TRPM1] (channel blocker, non-selective; pIC50 6.0; human)
34. TRPM2 [TRPM2] (channel blocker, non-selective; pIC50 6.0; human)
35. ZAC [ZACN] (agonist; pEC50 3.3-3.7; human; PMID 12381728, 26872532)